oxophenylarsine
Mesocricetus auratus, Comparative Toxicogenomics Database, MeSH C029341

Effects on cell and tissue processes:
- oxophenylarsine affects ATP biosynthetic process, in Pancreas, Insulin-Secreting Cells, Cell Line (PMID 29042286)
- [oxophenylarsine affects ATP biosynthetic process] which affects the abundance of inositol pentaphosphate analog, in Pancreas, Insulin-Secreting Cells, Cell Line (PMID 29042286)
